Pathway figure: Endogenous fatty acid metabolism in the control of hepatic gene transcription
Paper: Fatty Acid–Regulated Transcription Factors in the Liver. Donald B. Jump, et al. Annu Rev Nutr. ;33:249-269. PMC3940310, F4
Text mining of the figure suggests these Homo sapiens genes: RICTOR, FADS2, FADS1, ELOVL2, ELOVL5, FASN, PCK1, PPARA

Caption: The role of endogenous fatty acid metabolism in the control of hepatic gene transcription. The generation of fatty acids within hepatic parenchymal cells affects the control of at least three transcription factors, peroxisome proliferator-activated receptor α(PPARα), sterol regulatory element–binding protein 1 (SREBP-1), and forkhead box O1 (FoxO1). The mechanisms include the production of fatty acids by de novo lipogenesis (DNL) and monounsaturated fatty acid (MUFA) (18:1, ω7) and polyunsaturated fatty acid (PUFA) (C20–22 ω3 and ω6 PUFA) synthesis. SREBP-1 nuclear abundance is well suppressed by C20–22 PUFA, and hepatic conversion of essential fatty acids to C20–22 PUFA suppresses SREBP-1 nuclear abundance and DNL. Because this pathway produces both C20 and C22 PUFAs, PPARα signaling can be affected. C20 PUFAs, but not C22 PUFAs, are robust activators of PPARα. FoxO1 activity is not affected by exogenous fatty acids or endogenous production of PUFAs. FoxO1 nuclear abundance, however, is regulated by mechanisms that control hepatic conversion of palmitoleic acid (16:1, ω7) to cis-vaccenic acid (18:1, ω7). Increased hepatic production of 18:1, ω7 induces production of rictor, a component of mTORC2. mTORC2 phosphorylates Akt-S473, and active Akt phosphorylates FoxO1-S256. Phospho-FoxO1 is excluded from nuclei and degraded in the proteasome. The outcome is suppressed expression of genes involved in gluconeogenesis (GNG) and hepatic glucose production (HGP). The up ( green) and down (red ) block arrows represent induction or repression of the pathway or transcription factor. Abbreviations: CTE1, cytosolic thioesterase-1; CYP4A, cytochrome P450-4A; Elovl, fatty acid elongase; G6Pase, glucose-6 phosphatase; mRNA, messenger ribonucleic acid; Pck1, phosphoenolpyruvate carboxykinase.
